Organism: Escherichia coli O139:H28 (strain E24377A / ETEC)

Member: Cysteine desulfurase IscS, gene iscS (EcE24377A_2815), UniProt A7ZPX4, EC 2.8.1.7
  (sulfur carrier)-H + L-cysteine = (sulfur carrier)-SH + L-alanine [RHEA:43892]
  Cofactors: pyridoxal 5'-phosphate
  Location: Cytoplasm
  Function: Master enzyme that delivers sulfur to a number of partners involved in Fe-S cluster assembly, tRNA modification or cofactor biosynthesis. Catalyzes the removal of elemental sulfur and selenium atoms from cysteine and selenocysteine to produce alanine. Functions as a sulfur delivery protein for Fe-S cluster synthesis onto IscU, an Fe-S scaffold assembly protein, as well as other S acceptor proteins. Also functions as a selenium delivery protein in the pathway for the biosynthesis of selenophosphate.
  Evidence for the pathway: by sequence model
Member: Cysteine desulfuration protein SufE, gene sufE (EcE24377A_1895), UniProt A7ZME4
  Location: Cytoplasm
  Function: Participates in cysteine desulfuration mediated by SufS. Cysteine desulfuration mobilizes sulfur from L-cysteine to yield L-alanine and constitutes an essential step in sulfur metabolism for biosynthesis of a variety of sulfur-containing biomolecules. Functions as a sulfur acceptor for SufS, by mediating the direct transfer of the sulfur atom from the S-sulfanylcysteine of SufS, an intermediate product of cysteine desulfuration process.
  Evidence for the pathway: by sequence model
Member: Cysteine desulfurase, gene sufS (EcE24377A_1896), UniProt A7ZME5, EC 2.8.1.7, 4.4.1.16
  (sulfur carrier)-H + L-cysteine = (sulfur carrier)-SH + L-alanine [RHEA:43892]
  L-selenocysteine + AH2 = hydrogenselenide + L-alanine + A + H(+) [RHEA:11632]
  Cofactors: pyridoxal 5'-phosphate
  Location: Cytoplasm
  Function: Cysteine desulfurases mobilize the sulfur from L-cysteine to yield L-alanine, an essential step in sulfur metabolism for biosynthesis of a variety of sulfur-containing biomolecules. Component of the suf operon, which is activated and required under specific conditions such as oxidative stress and iron limitation. Acts as a potent selenocysteine lyase in vitro, that mobilizes selenium from L-selenocysteine. Selenocysteine lyase activity is however unsure in vivo.
  Evidence for the pathway: by sequence model

Pathway: iron-sulfur cluster biosynthesis (cofactor biosynthesis) in Escherichia coli O139:H28 (strain E24377A / ETEC).
